EC 2.7.1.73: inosine kinase

Other names: inosine-guanosine kinase
Class: Transferases (EC 2.-.-.-) > Transferring phosphorus-containing groups (EC 2.7.-.-) > Phosphotransferases with an alcohol group as acceptor (EC 2.7.1.-)
Reaction catalysed:
- inosine + ATP = IMP + ADP + H(+)
Rhea reactions: inosine + ATP = IMP + ADP + H(+) (RHEA:21140); guanosine + ATP = GMP + ADP + H(+) (RHEA:27710)
Cofactors recorded on its proteins: Mg(2+) (6), Mn(2+) (1), Co(2+) (1)
Pathways recorded on its proteins:
- Purine metabolism; IMP biosynthesis via salvage pathway; IMP from inosine (4)
- Purine metabolism; GMP biosynthesis via salvage pathway (4)

Swiss-Prot proteins (6 in 6 organisms):
- Escherichia coli (strain K12): gsk (P0AEW6)
- Escherichia coli O157:H7: gsk (P0AEW8)
- Escherichia coli O6:H1 (strain CFT073 / ATCC 700928 / UPEC): gsk (P0AEW7)
- Exiguobacterium acetylicum (Brevibacterium acetylicum): gsk (O24767)
- Methanocaldococcus jannaschii (strain ATCC 43067 / DSM 2661 / JAL-1 / JCM 10045 / NBRC 100440) (Methanococcus jannaschii): MJ0406 (Q57849)
- Thermoplasma acidophilum (strain ATCC 25905 / DSM 1728 / JCM 9062 / NBRC 15155 / AMRC-C165): Ta0880 (Q9HJT3)
